TME Shapes Liquid-Liquid Phase Separation in Tumor Cells
Phase separation and the tumor microenvironment. Wangwang Liu, et al. Cell Commun Signal. 2026;24(NA). PMC13224484, F1

The TME Shapes Liquid-Liquid Phase Separation in Tumor Cells. (Conceptual model). Multiple extrinsic factors in the TME dynamically reshape the formation and function of biomolecular condensates via LLPS, thereby driving malignant phenotypes and therapy resistance.(a) Metabolic products & acidic pH: Lactate accumulation and acidification are associated with disrupted LLPS capacity. Lactate-driven modifications of LLPS-related regulators (representative examples: cGAS, p53) are shown as potential intermediates leading to condensate dysfunction and downstream genomic instability and immune evasion. (b) Hypoxia: Low oxygen tension (O₂↓) promotes formation of stress granules/condensates (SG/condensates↑) (representative examples: G3BP1, ferritin) and supports transcriptional reprogramming. (c) Nutrient deprivation: Amino acid and/or glucose shortage (AA↓, glucose↓) induces nutrient-stress–associated LLPS responses (representative examples: Sec bodies, SIPAN), facilitating survival and metabolic reprogramming. (d) Cytokine alterations: Cytokine signaling (illustrated with TGF-β) modulates RNP condensates (representative example: METTL3), leading to changes in mRNA stability and rewired downstream signaling (illustrated with integrin signaling↑). (e) Changes in physical factors: Physical stresses remodel LLPS-related processes, including osmotic stress–linked AMOT/KIBRA condensates activating the Hippo pathway, paxillin (PXN)-associated cytoskeletal remodeling, and heat-shock protein (Hsp)-linked stress granule assembly to support proteostasis. Symbols denote LLPS condensates and disrupted LLPS as indicated in the figure. This diagram is a conceptual model and not an experimental schematic.Abbreviations: TME, tumor microenvironment; LLPS, liquid–liquid phase separation; SG, stress granule; RNP, ribonucleoprotein; cGAS, cyclic GMP–AMP synthase; HIF-1α, hypoxia-inducible factor 1α; METTL3, methyltransferase-like 3; PXN, paxillin; AMOT, angiomotin; KIBRA, WWC1; Hsp, heat shock protein.Note: This image was created by Biorender(https://www.biorender.com/). The authors confirm compliance with journal licensing policies. All figures are conceptual models, not experimental schematics

Text mining of the figure suggests these Homo sapiens genes: G3BP1, METTL3, PXN, AMOT, CGAS
